SMC4
Organism: Homo sapiens
Identifier: Q9NTJ3
Protein name: Structural maintenance of chromosomes protein 4

Regulation collected from pathway and interaction resources:
CDK2 (Cyclin-dependent kinase 2) acts on SMC4 [InnateDB, NetworKIN; PMID 21319273, 17570479]
ATR (Serine/threonine-protein kinase ATR) acts on SMC4 [SPIKE; PMID 17478428]
Signalling regulators without a cited paper, each activates SMC4: AURKB [Wang]
Signalling regulators without a cited paper, each inhibits SMC4: CSNK2A1, CSNK2A2 [KEGG-MEDICUS]
AR (Androgen receptor) regulates transcription of SMC4 [HTRIdb; PMID 20610535]
E2F4 (Transcription factor E2F4) induces transcription of SMC4 [DoRothEA-A, HTRIdb, PAZAR, ReMap, RegNetwork, TRED, DoRothEA confidence A; PMID 17531812]
FOXP3 (Forkhead box protein P3) regulates transcription of SMC4 [HTRIdb; PMID 20554955]
Transcription factors without a cited paper, each regulates transcription of SMC4: E2F1 [ENCODE-proximal, JASPAR, RegNetwork, TRED, DoRothEA confidence C]
Binding partners, no direction known: NCAPD2 [HPRD, Wang; PMID 10958694]; NCAPD3 [HINT, Wang; PMID 26496610, 29028794]; NCAPH [HINT, IntAct, SPIKE, Wang; PMID 17268547, 26496610, 35271311]; NCAPH2 [HINT, IntAct, SPIKE; PMID 17268547, 33961781]; SMC2 [HINT, HPRD, IntAct, SPIKE, Wang; PMID 17113138, 17268547, 9789013, 30021884, 17145710]

Intercellular roles and location: intracellular